mir7b (ZFIN:ZDB-MIRNAG-081208-4)
Organism: Danio rerio
Type: Gene Ontology causal activity model

Annotated activities:
- dre-mir-7ba acts causally upstream of or within midbrain development [mutant phenotype: PMID 23446348]